2-(4-chloro-2,5-dimethoxyphenyl)-N-((2-methoxyphenyl)methyl)ethanamine
Rattus norvegicus, Comparative Toxicogenomics Database, MeSH C000601106

2-(4-chloro-2,5-dimethoxyphenyl)-N-((2-methoxyphenyl)methyl)ethanamine results in decreased expression of protein:
- Pak1 (PMID 30658151)

Effects on cell and tissue processes:
- 2-(4-chloro-2,5-dimethoxyphenyl)-N-((2-methoxyphenyl)methyl)ethanamine results in increased negative regulation of cell population proliferation, in Myoblasts, Cardiac, Cell Line (PMID 30658151)
- 2-(4-chloro-2,5-dimethoxyphenyl)-N-((2-methoxyphenyl)methyl)ethanamine results in decreased ventricular cardiac muscle cell membrane repolarization, in Myoblasts, Cardiac, Cell Line (PMID 30658151)
